Operon: yloB->yloH operon
Species: Bacillus subtilis 168
Database: SubtiWiki

Genes in order:
1. yloB (BSU_15650): ATP-driven Ca2+ pump
2. yloC (BSU_15660): endoribonuclease YloC
3. remA (BSU_15670): regulator of the extracellular matrix genes
4. gmk (BSU_15680): guanylate kinase (GMP:dATP, dGMP:ATP)
5. yloH (BSU_15690): omega subunit of RNA polymerase
